MNXR194645: reaction in the MetaNetX namespace

Reaction: african-1-ene (MNXM1128679) + diphosphate (MNXM11) = (2E,6E)-farnesyl diphosphate (MNXM1363833)
Mass and charge balanced.
Compounds:
- african-1-ene (MNXM1128679; chebi:167381), C15H24, charge 0, SMILES C[C@@H]1CC[C@@H]2C1=CC(C)(C)C[C@H]1C[C@]12C
- diphosphate (MNXM11; chebi:33019), HO7P2, charge -3, SMILES [H]OP(=O)([O-])OP(=O)([O-])[O-]
- (2E,6E)-farnesyl diphosphate (MNXM1363833; chebi:175763), C15H25O7P2, charge -3, SMILES CC(C)=CCC/C(C)=C/CC/C(C)=C/COP(=O)([O-])OP(=O)([O-])[O-]

The same reaction in each source database:
- Rhea 66652: (2E,6E)-farnesyl diphosphate = african-1-ene + diphosphate
